Escherichia coli K-12 MG1655: enzymatic reactions outside pathways, EC 3.6

Source: EcoCyc

Reactions:
- a [chaperone-ADP]-[disordered-form scaffold protein] complex + ATP => an [Fe-S cluster biosynthesis chaperone]-ATP + a [disordered-form [Fe-S] cluster scaffold protein] + ADP (EC 3.6.4; RXN-14391)
   enzyme: non-chaperonin molecular chaperone ATPase, encoded by hscA (b2526); Km ATP 12.7 µM; evidence: experimental, PMID 10713091
- PHOSPHO-NARL + H2O => NARL-MONOMER + phosphate + H+ (EC 3.6.1; RXN0-7297)
   enzyme: protein phosphoaspartate phosphatase, encoded by narX (b1222); evidence: experimental, PMID 8473280
- GTP + H2O => H+ + GDP + phosphate (EC 3.6.1, 3.6.1.15, 3.6.5.6, 3.6.5.5, 3.6.5.4, 3.6.5.3, 3.6.5.2, 3.6.5.1; RXN0-5462; location: periplasm, cytosol)
   enzyme: GTPase, encoded by rsgA (b4161); activated by 30S ribosomal subunit; Km GTP 120 µM; kcat GTP 0.00261667 /s; evidence: experimental, PMID 14973029, 12220175, 15466596. Note: GTPase activity of the protein exhibits burst kinetics and a kcat of 9.4 h-1 [PMID 12220175].
   enzyme: GTPase, encoded by obgE (b3183); Km GTP 10.4 µM; kcat GTP 0.00106667 /s; evidence: experimental, PMID 11555285, 28223358
   enzyme: GTP phosphohydrolase, encoded by appA (b0980); inhibited by oxalate, NaF (competitive), L-tartrate (competitive), fusidate (competitive); Km GTP 350 µM; evidence: experimental, PMID 6282821. Note: Kinetic properties, substrate specificities and inhibitors were determined using the enzyme purified from E. coli K-10
   enzyme: GTPase, encoded by selB (b3590); Km GDP 13.4 µM, GTP 0.74 µM; evidence: experimental, PMID 10781605, 9454578. Note: The GTPase activity of SelB is stimulated by the presence of the 70S ribosome, the SECIS element [PMID 9454578], and the UGA stop codon [PMID 27842381].
   enzyme: GTPase, encoded by der (b2511); activated by Der GTPase-activating protein YihI; Km GTP 143 µM; evidence: experimental, PMID 16963571, 20434458
   enzyme: GTPase, encoded by yeiR (b2173); activated by Zn2+; Km GTP 49 µM; kcat GTP 0.0053 /s; evidence: experimental, PMID 22511334
   enzyme: GTPase, encoded by era (b2566); activated by K+; inhibited by GDP (competitive); Km GTP 9 µM; evidence: experimental, PMID 2105934, 10094501, 23650596. Note: The dissociation constants for GDP and GTP are 1 and 5.5 µM, respectively [PMID 2105934].
   enzyme: GTPase, encoded by hflX (b4173); activated by 50S ribosomal subunit, ribosome; inhibited by ATP; Km GTP 839 µM; evidence: experimental, PMID 19181811, 19109926, 19824612, 23650596, 23956218. Note: The presence of ATP inhibits hydrolysis of GTP [PMID 19109926].
   enzyme: GTPase, ribosome-stimulated, encoded by lepA (b2569); activated by ribosome; Km GTP 270 µM; kcat GTP 0.003 /s; evidence: experimental, PMID 25712150, 28941789. Note: In the presence of the ribosome, the Km for GTP is 0.32 µM and the kcat is 2.3 s^-1 [PMID 25712150].
   enzyme: GTPase, encoded by hypB (b2727); Km GTP 4 µM; kcat GTP 0.003 /s; evidence: experimental, PMID 8423137
   enzyme: GTPase, encoded by argK (b2918); evidence: experimental, PMID 18950999
   enzyme: GTPase, encoded by yjiA (b4352); inhibited by Ni2+, Zn2+, Co2+; Km GTP 50 µM; kcat GTP 0.0006 /s; evidence: experimental, PMID 24449932
- a DNA with unresolved recombinational or Holliday junctions, created by RecA => a DNA segment (EC 3.6.1; RXN0-2604)
   enzyme: DNA helicase, encoded by recG (b3652)
- 5',5'''-diadenosine triphosphate + H2O => 2 H+ + AMP + ADP (EC 3.6.1.29; BIS5-ADENOSYL-TRIPHOSPHATASE-RXN; location: periplasm)
   enzyme: P1,P3-bis(5'-adenosyl) triphosphate hydrolase, encoded by ushA (b0480); evidence: experimental, PMID 2556371. Note: The final product of UshA catalysed, diadenosine triphosphate hydrolysis is adenosine, but AMP and ADP are detected as intermediates; the enzyme cleaves both phosphoester and phosphoanhydride bonds [PMID 2556371]
- a UDP-sugar + H2O => UMP + an α-D-aldose-1-phosphate + 2 H+ (EC 3.6.1.45; UDPSUGARHYDRO-RXN; location: periplasmic space (sensu Gram-negative Bacteria))
   enzyme: UDP-sugar hydrolase, encoded by ushA (b0480); cofactors: Zn2+; activated by Co2+; inhibited by GDP-α-D-glucose (competitive), ADP-α-D-glucose (competitive), CDP-α-D-glucose (competitive); evidence: experimental, PMID 5337593. Note: Kinetic parameters UDP-glucose: Km 2µM (pH5.1, 37°C Co(II) as cofactor); 20µM (pH8, 37°C Co(II) as cofactor); 200µM (pH8, 25°C Mg(II) as cofactor) [PMID 5337593] Km 10.4µM; Kcat 71 s^-1 [PMID 18641143]
- XTP + H2O => H+ + XDP + phosphate (EC 3.6.1.73; RXN0-5074)
   enzyme: XTPase, encoded by yjjX (b4394); cofactors: Mg2+; Km XTP 1170 µM; kcat XTP 2625 /s; evidence: experimental, PMID 16216582
- ATP + H2O => H+ + ADP + phosphate (EC 3.6.1.15; ATPASE-RXN)
   enzyme: ATPase, encoded by lhr (b1653); cofactors: Ca2+; Km ATP 170 µM; kcat ATP 21.2 /s; evidence: experimental, PMID 33744958
   enzyme: RadD ATPase, encoded by radD (b2184); activated by ssDNA-binding protein; Km ATP 0.85 µM; evidence: experimental, PMID 27519413
   enzyme: ATPase, encoded by ychF (b1203); activated by ribosome; Km ATP 7.7 µM; kcat ATP 0.0516667 /s; evidence: experimental, PMID 26018081, 21527254, 22995830
- H2O + 5',5'''-diadenosine tetraphosphate => 2 H+ + 2 ADP (EC 3.6.1.41; 3.6.1.41-RXN)
   enzyme: diadenosine tetraphosphatase, encoded by apaH (b0049); activated by Mn2+, Co2+; inhibited by GTP (competitive), Zn2+, ppGpp (competitive), pGpp (competitive), pppGpp (competitive); Km 5',5'''-diadenosine tetraphosphate 12 µM, 5',5'''-diadenosine tetraphosphate 25 µM; kcat 5',5'''-diadenosine tetraphosphate 130 /s; evidence: experimental, PMID 6317672, 2986688, 2554885, 2820468, 2172926, 8286347, 12697025. Note: The substrate specificity of the enzyme was exhaustively investigated [PMID 2986688].
- XTP + H2O => H+ + XMP + diphosphate (EC 3.6.1.66; RXN0-1603)
   enzyme: xanthosine triphosphate pyrophosphatase, encoded by rdgB (b2954); cofactors: Mg2+; Km XTP 330 µM; evidence: experimental, PMID 12297000. Note: Activity with dGTP and dUTP was first reported to be 10-12% lower than with XTP [PMID 12297000]. The Km for dHAPTP is 16.5 µM, and the Km for dGTP is 792 µM [PMID 17090528].
- a nucleoside triphosphate + H2O => a nucleoside monophosphate + diphosphate + H+ (EC 3.6.1.9; NUCLEOTIDE-PYROPHOSPHATASE-RXN)
   enzyme: nucleoside triphosphate pyrophosphohydrolase, encoded by mazG (b2781); cofactors: Mg2+; inhibited by MazE-MazF antitoxin/toxin complex / DNA-binding transcriptional repressor; evidence: experimental, PMID 16390452, 12218018
- an ADP-sugar + H2O => AMP + an α-D-aldose-1-phosphate + 2 H+ (EC 3.6.1.21; ADPSUGPPHOSPHAT-RXN)
   enzyme: ADP-sugar pyrophosphatase, encoded by nudF (b3034); cofactors: Mg2+; activated by UDP-α-D-glucose, glucose-1,6-bisphosphate; inhibited by ATP, ADP, AMP; Km ADP-D-ribose 67 µM, ADP-α-D-glucose 167 µM, ADP-mannose 183 µM, ADP-D-ribose 125 µM; kcat ADP-D-ribose 117.3 /s; evidence: experimental, PMID 11416161, 17306798, 10542272. Note: The enzyme is inhibited by phosphorylated compounds such as AMP, ADP, ATP, 3-phosphoglycerate and pyrophosphate [PMID 11416161].
   enzyme: ADP-sugar diphosphatase, encoded by nudE (b3397); cofactors: Mg2+; Km 5',5'''-diadenosine triphosphate 0.000147 µM, ADP-D-ribose 0.00022 µM, NADH 0.000119 µM; kcat 5',5'''-diadenosine triphosphate 11.1 /s, ADP-D-ribose 9.9 /s, NADH 7.8 /s; evidence: experimental, PMID 9452430
- a 5' diphospho-[mRNA] + H2O => a 5'-phospho-[mRNA] + phosphate + H+ (EC 3.6.1; RXN0-7283)
   enzyme: RNA phosphohydrolase, encoded by rppH (b2830); cofactors: Mg2+; inhibited by ppGpp, pppGpp, GDP (competitive); evidence: experimental, PMID 28673541, 31960065. Note: At pH8, which is higher than the normal physiological pH, the low catalytic activity of the enzyme with nucleotide diphosphates as well as (p)ppGpp is increased [PMID 31960065].
- dTTP + H2O => H+ + dTMP + diphosphate (EC 3.6.1.9; RXN0-5107)
   enzyme: dTTP pyrophosphatase, encoded by yhdE (b3248); cofactors: Mg2+; Km dTTP 388.9 µM, dTTP 90 µM, dTTP 53 µM; kcat dTTP 82 /s, dTTP 43 /s, dTTP 15.4 /s; evidence: experimental, PMID 24210219, 25658941, 28811554, 30168191. Note: Enzymatic activity appears to be cooperative, with a Hill coefficient of approximately 2 [PMID 25658941].  Assays in [PMID 30168191] were performed using "TTP", which is interpreted here to mean "dTTP".
   enzyme: dTTP pyrophosphohydrolase, encoded by nudI (b2251); Km dTTP 1300 µM; kcat dTTP 15 /s; evidence: experimental, PMID 16766526
- 8-oxo-dGDP + H2O => 8-oxo-dGMP + phosphate + H+ (EC 3.6.1.58; RXN-12816)
   enzyme: 8-oxo-dGDP diphosphatase, encoded by mutT (b0099); Km 8-oxo-dGDP 0.058 µM; evidence: experimental, PMID 15850400
- thiamine diphosphate + H2O <=> H+ + thiamine phosphate + phosphate (EC 3.6.1; RXN0-3542)
   enzyme: thiamin pyrophosphate hydrolase, encoded by nudJ (b1134); evidence: experimental, PMID 15292217
- 8-oxo-dGTP + H2O => H+ + 8-oxo-dGMP + diphosphate (EC 3.6.1.55; RXN-11396)
   enzyme: 8-oxo-dGTP diphosphatase, encoded by mutT (b0099); cofactors: Mn2+, Mg2+; Km 8-oxo-dGTP 0.081 µM; evidence: experimental, PMID 11756418, 1309939, 15850400, 7739614, 9311918
- UTP + H2O => UMP + diphosphate + H+ (EC 3.6.1.9; RXN-14139)
   enzyme: UTP pyrophosphatase, encoded by yhdE (b3248); cofactors: Mg2+; Km UTP 500 µM, pseudo-UTP 47.2 µM, m5UTP 32 µM, m5CTP 44.8 µM, UTP 69.1 µM; kcat UTP 95 /s, pseudo-UTP 10.5 /s, m5UTP 18.2 /s, m5CTP 9.2 /s, UTP 15.2 /s; evidence: experimental, PMID 24210219, 25658941, 28811554. Note: Enzymatic activity appears to be cooperative, with a Hill coefficient of approximately 2 [PMID 25658941].
- a 1,2-diacyl-sn-glycerol 3-diphosphate + H2O => a 1,2-diacyl-sn-glycerol-3-phosphate + phosphate + H+ (EC 3.6.1.75; RXN-11277; location: periplasmic space (sensu Gram-negative Bacteria))
   enzyme: diacylglycerol pyrophosphate phosphatase, encoded by pgpB (b1278); activated by EDTA; inhibited by Mn2+; Km a 1,2-diacyl-sn-glycerol 3-diphosphate 80 µM; kcat a 1,2-diacyl-sn-glycerol 3-diphosphate 280 /s; evidence: experimental, PMID 8940025, 18411271. Note: The Vmax/Km for DGPP is 942, Vmax/Km for PA is 101 [PMID 8940025].
- an unfolded protein + ATP + H2O => a protein + ADP + phosphate + H+ (EC 3.6.4.10, 5.6.1.7; RXN0-1061)
   enzyme: chaperone ATPase, encoded by dnaK (b0014); evidence: experimental, PMID 2203539, 7937953, 10458167
   enzyme: chaperonin ATPase, encoded by groS (b4142) + groL (b4143); evidence: experimental, PMID 10532860, 2573517, 9285593, 7901770
   enzyme: chaperone ATPase, encoded by htpG (b0473); evidence: experimental, PMID 10931286, 21525416
   enzyme: ATPase, encoded by ravA (b3746); Km ATP 790 µM; kcat ATP 1.4 /s; evidence: experimental, PMID 16301313
- 2-hydroxy-dATP + H2O => 2-hydroxy-dAMP + diphosphate + H+ (EC 3.6.1.56; RXN0-6957)
   enzyme: oxidized nucleoside triphosphate pyrophosphohydrolase, encoded by nudG (b1759); cofactors: Mg2+; Km CTP 551 µM, dCTP 767 µM, 5-methyl-dCTP 172 µM, 8-hydroxy-dGTP 410 µM, 5-hydroxy-CTP 55.7 µM; evidence: experimental, PMID 11053429, 11676470, 12509230
- NADH + H2O => 2 H+ + reduced β-nicotinamide D-ribonucleotide + AMP (EC 3.6.1.22; RXN0-4401)
   enzyme: NADH pyrophosphatase, encoded by nudC (b3996); cofactors: Mn2+; Km NAD+ 5100 µM, NADH 110 µM; kcat NADH 3.8 /s; evidence: experimental, PMID 7829480, 27561816, 34074215
- H2O + PPPi => diphosphate + phosphate + H+ (EC 3.6.1.25; TRIPHOSPHATASE-RXN; location: periplasmic space (sensu Gram-negative Bacteria), cytosol)
   enzyme: inorganic triphosphatase, encoded by ppa (b4226); cofactors: Mg2+; Km PPPi 910 µM; kcat PPPi 16.7 /s; evidence: experimental, PMID 5329747, 22984449. Note: Experiments in [PMID 22984449] were performed with E. coli pyrophosphatase from a commercial source.
   enzyme: triphosphate phosphatase, encoded by phoA (b0383); evidence: experimental, PMID 13906598
   enzyme: inorganic triphosphatase, encoded by ygiF (b3054); activated by Mg2+; inhibited by Ca2+; Km PPPi 270 µM; evidence: experimental, PMID 22984449
- GDP + H2O => H+ + GMP + phosphate (EC 3.6.1.42; GUANOSINE-DIPHOSPHATASE-RXN)
   enzyme: nucleoside di- and triphosphate hydrolase, encoded by nudJ (b1134); cofactors: Mg2+; Km GDP 640 µM; kcat GDP 3.4 /s; evidence: experimental, PMID 16766526, 24816099. Note: The enzyme from E. coli Nissle 1917 hydrolyzes ADP in an in vitro system for biosynthesis of heparin [PMID 26293337].
- long chain polyphosphate + H2O => long chain polyphosphate + phosphate (EC 3.6.1.11; EXOPOLYPHOSPHATASE-RXN)
   enzyme: exopolyphosphatase, encoded by ppx (b2502); cofactors: Mg2+; activated by ammonium sulfate, K+; inhibited by ppGpp (competitive), pppGpp (competitive), phosphate, ppGpp; Km pppGpp 6.7 µM, long chain polyphosphate 0.009 µM, long chain polyphosphate 0.033 µM; kcat pppGpp 0.33 /s, long chain polyphosphate 8.3 /s; evidence: experimental, PMID 8380170, 9261133, 10903924, 10922361
- GDP-α-D-mannose + H2O => 2 H+ + GMP + α-D-mannose 1-phosphate (EC 3.6.1; RXN0-5108)
   enzyme: GDP-mannose hydrolase, encoded by nudK (b2467); cofactors: Mg2+; Km GDP-α-D-mannose 659 µM; kcat GDP-α-D-mannose 75 /s; evidence: experimental, PMID 16766526, 21638333
- 4-amino-2-methyl-5-(diphosphomethyl)pyrimidine + H2O => H+ + 4-amino-2-methyl-5-(phosphooxymethyl)pyrimidine + phosphate (EC 3.6.1; RXN0-3543)
   enzyme: HMP-PP hydrolase, encoded by nudJ (b1134), cof (b0446); evidence: experimental, PMID 15292217
- 8-oxo-GTP + H2O => H+ + 8-oxo-GMP + diphosphate (EC 3.6.1.55; RXN-11397)
   enzyme: 8-oxo-GTP-diphosphatase, encoded by mutT (b0099); Km 8-oxo-GTP 0.26 µM; evidence: experimental, PMID 15850400, 9311918
- ITP + H2O => H+ + IMP + diphosphate (EC 3.6.1.66, 3.6.1.9; RXN0-6382)
   enzyme: inosine triphosphate pyrophosphatase, encoded by rdgB (b2954); cofactors: Mg2+; Km ITP 410 µM; evidence: experimental, PMID 12297000
- 8-oxo-GDP + H2O => 8-oxo-GMP + phosphate + H+ (EC 3.6.1.58; RXN-14002)
   enzyme: 8-oxo-GDP diphosphatase, encoded by mutT (b0099); Km 8-oxo-GDP 0.045 µM; evidence: experimental, PMID 15850400
- ITP + H2O => H+ + IDP + phosphate (EC 3.6.1.73; RXN0-5073)
   enzyme: ITPase, encoded by yjjX (b4394); cofactors: Mg2+; inhibited by ATP (competitive), GTP (competitive), thiamine diphosphate (competitive); Km dITP 4510 µM, ITP 491.2 µM, ITP 500 µM; kcat dITP 616.5 /s, ITP 573.3 /s; evidence: experimental, PMID 16216582, 30168191
- (2E,6E)-farnesyl diphosphate + H2O => H+ + (2E,6E)-farnesyl phosphate + phosphate (EC 3.6.1.68; RXN-11776)
   enzyme: farnesyl diphosphate phosphatase, encoded by bacA (b3057); cofactors: Mg2+; Km (2E,6E)-farnesyl diphosphate 10.8 µM; kcat (2E,6E)-farnesyl diphosphate 2.1 /s; evidence: experimental, PMID 24855653
- H2O + ATP => H+ + diphosphate + AMP (EC 3.6.1.8; ATP-PYROPHOSPHATASE-RXN)
   enzyme: ATP pyrophosphatase, encoded by ycaO (b0905); Km ATP 80 µM; evidence: experimental, PMID 25129028
- H2O + an acyl phosphate => phosphate + a carboxylate + H+ (EC 3.6.1.7; ACYLPHOSPHATASE-RXN)
   enzyme: acylphosphatase, encoded by yccX (b0968); inhibited by phosphate (competitive); Km an acyl phosphate 540 µM; kcat an acyl phosphate 90 /s; evidence: experimental, PMID 17134700. Note: Kinetic parameters were measured using benzoylphosphate as a substrate [PMID 17134700].
- dATP + H2O => H+ + dAMP + diphosphate (EC 3.6.1, 3.6.1.9; RXN0-384)
   enzyme: pyrophosphohydrolase, encoded by nudB (b1865); cofactors: Mg2+; inhibited by dAMP (competitive), diphosphate (competitive); Km isopentenyl diphosphate 4.7 µM, 8-hydroxy-dADP 69 µM, dADP 215 µM, 8-OH-dATP 296 µM, dATP 585 µM, dATP 790 µM, dATP 800 µM; kcat 8-hydroxy-dADP 0.15 /s, dADP 0.36 /s, 8-OH-dATP 0.28 /s, dATP 0.53 /s, dATP 4.59 /s; evidence: experimental, PMID 8798731, 15533835, 17698004, 22941086, 28742822, 30061932, 29551348. Note: The enzyme shows a preference for dATP over the other (deoxy)nucleoside triphosphates [PMID 8798731]; it was also found to be capable of hydrolyzing various damaged di- and trinucleotides. The Km for the best such substrate, 8-OH-dADP, is 69 µM [PMID 15533835].
- dITP + H2O => H+ + dIMP + diphosphate (EC 3.6.1.66; RXN0-1602)
   enzyme: deoxyinosine triphosphate pyrophosphatase, encoded by rdgB (b2954); cofactors: Mg2+; Km dITP 22 µM; evidence: experimental, PMID 12297000, 17090528
- a CDP-diacylglycerol + H2O => a 1,2-diacyl-sn-glycerol-3-phosphate + CMP + 2 H+ (EC 3.6.1.26; CDPDIGLYPYPHOSPHA-RXN)
   enzyme: CDP-diacylglycerol diphosphatase, encoded by cdh (b3918); inhibited by AMP (competitive), ADP-diglyceride; evidence: experimental, PMID 6116698, 6147353, 6361023, 6370994. Note: The enzyme was first isolated from E. coli B [PMID 4335869, 1254556, 207804].  The oxygen atom from water is incorporated into the CMP product. A range of alternative acceptors have been tested [PMID 6361023].
- a 5' triphospho-[mRNA] + H2O => a 5'-phospho-[mRNA] + diphosphate + H+ (EC 3.6.1; RXN0-5510)
   enzyme: RNA pyrophosphohydrolase, encoded by rppH (b2830); cofactors: Mg2+; inhibited by ppGpp, pppGpp, GDP (competitive); evidence: experimental, PMID 18202662, 25657006, 25657011, 28673541, 31960065, 32103016. Note: At higher pH levels (8.5-9), the normally low catalytic activity of the enzyme with nucleotide triphosphates as well as (p)ppGpp is increased [PMID 31960065].
- geranyl diphosphate + H2O => geranyl monophosphate + phosphate + H+ (EC 3.6.1.68; RXN-17104)
   enzyme: geranyl diphosphate phosphatase, encoded by nudI (b2251); Km geranyl diphosphate 310 µM; kcat geranyl diphosphate 11 /s; evidence: experimental, PMID 31173659
